Reaction: (1S,4R)-2-(C-substituted-aminomethyl)-4-acyl-2-thiazoline-[protein] + ADP + phosphate = L-amino acyl-L-cysteinyl-[protein] + ATP
Not balanced or not checked.

The same reaction in each source database:
- Rhea: L-amino acyl-L-cysteinyl-[protein] + ATP = (1S,4R)-2-(C-substituted-aminomethyl)-4-acyl-2-thiazoline-[protein] + ADP + phosphate + H(+)

Names: oxazoline synthase; thiazoline synthase
EC numbers: 6.2.2.2 (oxazoline synthase); 6.2.2.3 (thiazoline synthase)
Source identifiers: Rhea 63348
MetaNetX MNXR194103
